fosfomycin biosynthesis

Organisms with evidence: Streptomyces viridochromogenes, Tetrahymena pyriformis, Streptomyces luridus, Kitasatospora phosalacinea, Mytilus edulis, Bacillus spizizenii ATCC 6633 = JCM 2499, Streptomyces rubellomurinus, Streptomyces wedmorensis, Bacteroides fragilis, Streptomyces fradiae
Source: MetaCyc
The source copy stores no step order; order and directions below are inferred from shared metabolites.

Reactions in order:
1. H+ + phosphoenolpyruvate <=> 3-phosphonopyruvate (EC 5.4.2.9; PHOSPHOENOLPYRUVATE-MUTASE-RXN)
   enzyme: phosphoenolpyruvate phosphomutase [Streptomyces viridochromogenes], encoded by ppm (Q5IW38)
   enzyme: phosphoenolpyruvate mutase [Tetrahymena pyriformis], encoded by ppm (P33182); cofactors: Mg2+; inhibited by hydrogencarbonate (noncompetitive), sulfite (noncompetitive), nitrate (noncompetitive), oxalate (competitive)
   enzyme: phosphoenolpyruvate phosphomutase [Streptomyces luridus], encoded by dhpE (D7PC17)
   enzyme: phosphoenolpyruvate phosphomutase [Kitasatospora phosalacinea], encoded by ppm (A0A0M3WNK3)
   enzyme: phosphoenolpyruvate mutase [Mytilus edulis], encoded by PEMT (P56839); cofactors: Mg2+, Co2+, Mn2+, Zn2+
   enzyme: phosphoenolpyruvate phosphomutase [Bacillus spizizenii ATCC 6633 = JCM 2499], encoded by rhiH (D4HRI5)
   enzyme: phosphoenolpyruvate mutase [Streptomyces rubellomurinus], encoded by frbD (VM95_23210)
   enzyme: phosphoenolpyruvate phosphomutase [Streptomyces wedmorensis], encoded by fom1 (P96074)
2. H+ + 3-phosphonopyruvate => phosphonoacetaldehyde + CO2 (EC 4.1.1.82; 4.1.1.82-RXN)
   enzyme: phosphonopyruvate decarboxylase [Streptomyces luridus], encoded by dhpF (D7PC18)
   enzyme: phosphonopyruvate decarboxylase [Streptomyces viridochromogenes], encoded by ppd (SSQG_01038)
   enzyme: phosphonopyruvate decarboxylase [Streptomyces wedmorensis], encoded by fom2 (Q56190)
   enzyme: 3-phosphonopyruvate decarboxylase [Bacillus spizizenii ATCC 6633 = JCM 2499], encoded by rhiF (D4HRI3) + rhiE (D4HRI2)
   enzyme: phosphonopyruvate decarboxylase, gene not recorded
   enzyme: phosphonopyruvate decarboxylase [Kitasatospora phosalacinea], encoded by ppd (A0A0M3WNE9)
   enzyme: phosphonopyruvate decarboxylase [Bacteroides fragilis], encoded by aepY (A0A0K6BUV8)
3. phosphonoacetaldehyde + NADH + H+ <=> 2-hydroxyethylphosphonate + NAD+ (EC 1.1.1.309; RXN-9009)
   enzyme: phosphonoacetaldehyde reductase, gene not recorded; cofactors: Fe2+
   enzyme: phophonoacetaldehyde reductase [Kitasatospora phosalacinea], encoded by phpC (A0A0M3N268)
   enzyme: phophonoacetaldehyde reductase [Streptomyces viridochromogenes], encoded by phpC (SSQG_01042); cofactors: Zn2+
   enzyme: phophonoacetaldehyde reductase [Streptomyces luridus], encoded by dhpG (D7PC19); cofactors: Fe2+
   enzyme: phosphonoacetaldehyde reductase [Streptomyces fradiae], encoded by fomC
4. CTP + 2-hydroxyethylphosphonate => cytidine 5'-{[hydroxy(2-hydroxyethyl)phosphonoyl]phosphate} + diphosphate (EC 2.7.7.104; RXN-19876)
   enzyme: 2-hydroxyethylphosphonate cytidylyltransferase [Streptomyces wedmorensis], encoded by fom1 (P96074); cofactors: Co2+
5. 2 S-adenosyl-L-methionine + cytidine 5'-{[hydroxy(2-hydroxyethyl)phosphonoyl]phosphate} + a reduced unknown electron carrier => 5'-deoxyadenosine + L-methionine + S-adenosyl-L-homocysteine + cytidine 5'-{[hydroxy(2-hydroxypropyl)phosphonoyl]phosphate} + an oxidized unknown electron carrier + 2 H+ (EC 2.1.1.308; RXN-9010)
   enzyme: 2-hydroxyethylphosphonate methylase, gene not recorded; cofactors: methylcob(III)alamin, a [4Fe-4S] iron-sulfur cluster
   enzyme: 2-hydroxyethylphosphonate methylase [Streptomyces fradiae], encoded by fom3
6. cytidine 5'-{[hydroxy(2-hydroxypropyl)phosphonoyl]phosphate} + H2O => (S)-2-hydroxypropylphosphonate + CMP + H+ (EC 3.6.1.-; RXN-19877)
   enzyme: cytidylyl-2-hydroxypropylphosphonate hydrolase [Streptomyces wedmorensis], encoded by fomD (O83033)
7. (S)-2-hydroxypropylphosphonate + hydrogen peroxide => fosfomycin + 2 H2O (EC 1.11.1.23; RXN-9011)
   enzyme: (S)-2-hydroxypropylphosphonate epoxidase [Streptomyces wedmorensis], encoded by fom4 (Q56185); cofactors: Fe2+, NAD(P)H; activated by FAD, FMN; inhibited by EDTA

Genes (18): ppm, dhpE, PEMT, rhiH, frbD, fom1, dhpF, ppd, fom2, rhiF, rhiE, aepY, phpC, dhpG, fomC, fom3, fomD, fom4

Identifier: PWY-5757
Pathway class: Antibiotic Biosynthesis
Expected taxonomic range: Bacteria
Key reactions: (S)-2-hydroxypropylphosphonate epoxidase
